Organism: Pseudomonas paraeruginosa PA7
EC: 2.7.2.1

## Reactions catalysed
Adenosine diphosphate + propanoyl phosphate => Adenosine triphosphate + Propionic acid
Acetylphosphate + Adenosine diphosphate => Adenosine triphosphate + Acetic acid

## Function
Catalyzes the formation of acetyl phosphate from acetate and ATP. Can also catalyze the reverse reaction.

Enzyme or complex: acetate kinase (Acetate kinase, ackA, UniProt A6VAE3)